Asgr1 (MGI:MGI:88081)
Organism: Mus musculus
Type: Gene Ontology causal activity model

Annotated activities:
- Asgr1 has identical protein binding; input Asgr1; occurs in liver [PMID 7961705]
- Asgr1 acts causally upstream of or within cellular response to stimulus [PMID 3215517]